Organism: Homo sapiens
Source: DisGeNet, disease

Members (3):
1. GNAS, PDYN, SCGB1A1

Category: Respiration Disorders